Pathway figure: Complete genome sequence of Pseudomonas stutzeri S116 owning bifunctional catalysis provides insights into affecting performance of microbial fuel cells
Paper: Complete genome sequence of Pseudomonas stutzeri S116 owning bifunctional catalysis provides insights into affecting performance of microbial fuel cells. Peng Li, et al. BMC Microbiol. 2022;22:137. PMC9118636, F6

Caption: Metabolic pathways for P. stutzeri S116 involved the electron respiratory chain, nitrate reduction pathway, thiosulfate oxidation pathway, riboflavin metabolism and the predicted EET pathway between the electronic mediators and the electrodes
